MNXR104739: Tricarballylate transport in via proton symport

Reaction: PMF (MNXM01) [side 1] + tricarballylate (MNXM4854) [side 1] = PMF (MNXM01) [side 2] + tricarballylate (MNXM4854) [side 2]
Mass and charge balanced. Transport between compartments.

The same reaction in each source database:
- BiGG TCBt2pp (Tricarballylate transport in via proton symport): H+ [cytosol] + Tricarballylate [cytosol] = H+ [periplasm] + Tricarballylate [periplasm]
- MetaCyc RXN1R65-49: propane-1,2,3-tricarboxylate [outside] + H+ [outside] => propane-1,2,3-tricarboxylate [inside] + H+ [inside]
- ModelSEED rxn12588 (tricarballylate transport in via proton symport; TCBt2; tricarballylate transport via proton symport): H+ [outside] + tricarballylate [outside] = H+ [inside] + tricarballylate [inside]
